Chorismate synthase (aroC, PA1681); also called 5-enolpyruvylshikimate-3-phosphate phospholyase

Organism: Pseudomonas aeruginosa PAO1
General function: Involved in chorismate synthase activity
Specific function: 5-O-(1-carboxyvinyl)-3-phosphoshikimate = chorismate + phosphate

Pathways:
Metabolic pathways (pae01100); Phenylalanine, tyrosine and tryptophan biosynthesis (pae00400)

Metabolites:
5-enolpyruvyl-shikimate 3-phosphate; 5-O-(1-Carboxyvinyl)-3-phosphoshikimate; Chorismate; Inorganic phosphate; Phosphate

Gene Ontology:
Function: carbon-oxygen lyase activity; carbon-oxygen lyase activity, acting on phosphates; catalytic activity; chorismate synthase activity; lyase activity
Process: aromatic amino acid family biosynthetic process; cellular amino acid and derivative metabolic process; cellular amino acid biosynthetic process; cellular amino acid metabolic process; cellular metabolic process; metabolic process